beta-Glc-(1->4)-Kdo-(2->4)-[alpha-Man-(1->5)]-Kdo-(2->6)-[lipid A] (Brucella) (cpd46221) in ModelSEED biochemistry

formula C144H260N4O48P2, charge -6, mass 2877.583; SMILES CCCCCCCCCCCCCCCC(=O)O[C@H](CCCCCCCCCCCCC)CC(=O)N[C@@H]1[C@@H](NC(=O)C[C@@H](CCCCCCCCC)OC(=O)CCCCCCCCCCCCCCC)[C@H](OC[C@H]2O[C@H](OP(=O)([O-])[O-])[C@H](NC(=O)C[C@@H](CCCCCCCCC)OC(=O)CCCCCCCCCCCCCCC)[C@@H](NC(=O)C[C@H](O)CCCCCCCCCCCCC)[C@@H]2O)O[C@H](CO[C@]2(C(=O)[O-])C[C@@H](O[C@]3(C(=O)[O-])C[C@@H](O[C@@H]4O[C@H](CO)[C@@H](O)[C@H](O)[C@H]4O)[C@@H](O)[C@@H]([C@H](O)CO)O3)[C@@H](O[C@@H]3O[C@H](CO)[C@@H](O)[C@H](O)[C@@H]3O)[C@@H]([C@H](O)CO)O2)[C@H]1OP(=O)([O-])[O-]; InChIKey NUUPVROCKSSTIU-UVABBGOSSA-H

MetaCyc CPD2B4Q-27

Formed in:
- GDP-mannose + beta-Glc-(1->4)-Kdo-(2->4)-Kdo-(2->6)-[lipid A] (Brucella) <=> GDP + H+ + beta-Glc-(1->4)-Kdo-(2->4)-[alpha-Man-(1->5)]-Kdo-(2->6)-[lipid A] (Brucella) (rxn60464)
Consumed in:
- UDP-glucosamine + beta-Glc-(1->4)-Kdo-(2->4)-[alpha-Man-(1->5)]-Kdo-(2->6)-[lipid A] (Brucella) <=> UDP + 2 H+ + beta-Glc-(1->4)-Kdo-(2->4)-[beta-GlcN-(1->3)-alpha-Man-(1->5)]-Kdo-(2->6)-[lipid A] (Brucella) (rxn59702)